Organism: Homo sapiens
Source: DisGeNet, disease

Members (60):
- AIRE, AKT1, AQP3, ASIP, CASP10, CASP8, CEBPA, CSF3, CSNK2A1, CSNK2A2, CSNK2B, EPHX1, ERBB3, ERBB4, ERCC2, FLT1, GJA1, GJB2, GJB5, GLI2, GSTT1, GYPA, HCAR2, HCAR3, HIF1A, HRAS, IGF1, IGF1R, IL1A, IVL, KIT, KRT1, KRT10, KRT17, LORICRIN, MMP9, NFE2L2, NOTCH1, NOTCH2, NOTCH3, NOTCH4, NPPA, ODC1, POLE, POT1, PPARD, PTCH1, PTGS2, PTK2B, RELA
- SMO, SOD2, SP1, TGFB1, TGFBR1, TP53, TYR, XPA, XPC, XRCC3

Category: Skin Neoplasms